MNXR201963: reaction in the MetaNetX namespace

Reaction: 3'-AMP [side 1] + phosphate [side 2] = 3'-AMP [side 2] + phosphate [side 1]
Mass and charge balanced. Transport between compartments.
Compounds:
- 3'-AMP (MNXM1102173; chebi:60880), C10H12N5O7P, charge -2, SMILES NC1=NC=NC2=C1N=CN2[C@@H]1O[C@H](CO)[C@@H](OP(=O)([O-])[O-])[C@H]1O
- phosphate (MNXM9; chebi:43474), HO4P, charge -2, SMILES [H]OP(=O)([O-])[O-]

The same reaction in each source database:
- Rhea 73691: 3'-AMP(out) + phosphate(in) = 3'-AMP(in) + phosphate(out)
